Organism: Bacillus thuringiensis (strain Al Hakam)

Sub-pathway: heme A from heme O
Step 1 of 1: Heme A synthase, gene ctaA (BALH_3574), UniProt A0RHW4, EC 1.17.99.9
  Fe(II)-heme o + 2 A + H2O => Fe(II)-heme a + 2 AH2 [RHEA:63388]
  Cofactors: heme b
  Location: Cell membrane; Multi-pass membrane protein
  Evidence for the pathway: by sequence model

Pathway: heme A biosynthesis (porphyrin-containing compound metabolism) in Bacillus thuringiensis (strain Al Hakam).
